MNXR170224: reaction in the MetaNetX namespace

Reaction: [ribosomal protein uS12]-(3S)-3,4-dihydroxy-L-proline (MNXM1090747) + CO2 (MNXM13) + succinate (MNXM25) = [ribosomal protein uS12]-(3S)-3-hydroxy-L-proline (MNXM1090748) + 2-oxoglutarate (MNXM1368744) + O2 (MNXM735438)
Not balanced or not checked.
Compounds:
- [ribosomal protein uS12]-(3S)-3,4-dihydroxy-L-proline (MNXM1090747; rheaG:13817)
- CO2 (MNXM13; chebi:16526), CO2, charge 0, SMILES O=C=O
- succinate (MNXM25; chebi:30031), C4H4O4, charge -2, SMILES O=C([O-])CCC(=O)[O-]
- [ribosomal protein uS12]-(3S)-3-hydroxy-L-proline (MNXM1090748; rheaG:13818)
- 2-oxoglutarate (MNXM1368744; chebi:16810), C5H4O5, charge -2, SMILES O=C([O-])CCC(=O)C(=O)[O-]
- O2 (MNXM735438; chebi:15379), O2, charge 0, SMILES O=O

The same reaction in each source database:
- Rhea 54160: [ribosomal protein uS12]-(3S)-3-hydroxy-L-proline + 2-oxoglutarate + O2 = [ribosomal protein uS12]-(3S)-3,4-dihydroxy-L-proline + succinate + CO2
